Data on one enzyme class from the literature (BRENDA) (part 5 of 10)
Reaction: (S)-malate + NADP+ = pyruvate + CO2 + NADPH
Natural substrates and products in Rattus norvegicus: (S)-malate + NADP+ <=> pyruvate + CO2 + NADPH (the cycling of pyruvate by isozyme ME1 generates cytosolic NADPH) [Pongratz 2007]; (S)-malate + NADP+ <=> pyruvate + CO2 + NADPH (the enzyme is involved in glucose-induced insulin secretion, overview) [Guay 2007]; (S)-malate + NADP+ -> pyruvate + NADPH + H+ + CO2 [Pongratz 2009]; (S)-malate + NADP+ -> pyruvate + CO2 + NADPH [Hasan 2015]; (S)-malate + NADP+ <=> pyruvate + CO2 + NADPH + H+ [Lahey 2018]; pyruvate + CO2 + NADPH + H+ <=> (S)-malate + NADP+ [Lahey 2018]
Substrates and products in Rattus norvegicus: (S)-malate + NADP+ <=> pyruvate + CO2 + NADPH [Pongratz 2007, Guay 2007]
Cofactors in Rattus norvegicus: NADP+ [Pongratz 2007, Guay 2007, Pongratz 2009, Hasan 2015]; NADPH [Pongratz 2007, Guay 2007, Hasan 2015]
Metals and ions in Rattus norvegicus: Mn2+ [Guay 2007]; Mn2+ (activates) [Pongratz 2009]; NH4+ (activates) [Pongratz 2009]
Inhibitors (-) in Rattus norvegicus: 2-mercaptoethanol (inactivation in absence of Mg2+) [Wada 1975]; glutathione (strongly inactivates in absence of Mg2+) [Wada 1975]
Specific activity in Rattus norvegicus: 41 µmol/min/mg [Wada 1975]; isozyme expression levels, pyruvate cycling and isozyme activity in pancreatic islets, overview [Pongratz 2007]
Function in Rattus norvegicus: metabolism (the citrate-malate-pyruvate cycle serves to regenerate NAD+ and maintain glycolytic flux. Pyruvate cycles all lead to the exchange of reducing equivalents from mitochondrial NADH to cytosolic NADPH. Malic enzyme is integral to the coupling of metabolism with insulin secretion) [Pongratz 2009]; physiological function (malate that is exported from the mitochondria to the cytosol is regenerated to pyruvate by cytosolic malic enzyme for cycling back to the mitochondria. Cytosolic malic enzyme, together with ATP citrate lyase and malate dehydrogenase, is also central to recycling of citrate back to pyruvate. Cytosolic malic enzyme in the beta-cell supports the concept that the mechanisms linking metabolism with insulin secretion may include a beta-cell pyruvate-malate cycle. siRNA knockdown and isotopic labeling strategies to evaluate the role of cytosolic and mitochondrial isozymes of malic enzyme in facilitating malate-pyruvate cycling in the context of fuel-stimulated insulin secretion, overview) [Pongratz 2009]; malfunction (knockdown of ME3, but not ME1 or ME2 (both EC 1.1.1.39) alone or together, inhibits insulin release stimulated by glucose, pyruvate or 2-aminobicyclo [2,2,1]heptane-2-carboxylic acid-plus-glutamine) [Hasan 2015]; physiological function (mitochondrial NADP malic enzyme is necessary for insulin release) [Hasan 2015]; malfunction (suppressing increased enzyme expression in hypertrophied rat hearts reduces pyruvate carboxylation thereby normalizing anaplerosis, restoring GSH content, and reducing lactate accumulation. Reducing the enzyme induces favorable metabolic shifts for carbohydrate oxidation, improving intracellular redox state and enhanced cardiac performance in pathological hypertrophy) [Lahey 2018]
Expression in Rattus norvegicus: up-regulated (transverse aortic constriction induces elevated enzyme content in hearts. Enzyme expression is increased in hypertrophied rats heart) [Lahey 2018]
Localisation in Rattus norvegicus: cytosol (isozyme ME1) [Pongratz 2007]; mitochondrion (isozyme ME3) [Pongratz 2007]; cytosol [Guay 2007]; cytosol (cytosolic malic enzyme ME1) [Pongratz 2009]; mitochondrion (mitochondrial malic enzyme ME3) [Pongratz 2009]; mitochondrion [Hasan 2015]
Source tissue in Rattus norvegicus: cardiac muscle [Nolte 1972]; kidney (cortex) [Nolte 1972]; liver [Nolte 1972, Wada 1975]; muscle (musculus rectus, musculus soleus) [Nolte 1972]; INS-1 832/13 cell [Pongratz 2007, Guay 2007, Hasan 2015]; pancreatic beta cell (isozymes ME1 and ME3) [Pongratz 2007]; pancreatic islet [Pongratz 2007, Pongratz 2009]; pancreatic beta cell [Guay 2007]; INS-1 832/13 cell (insulinoma cells, high expression level of isozyme ME1) [Pongratz 2009]; insulinoma cell [Hasan 2015]; pancreas [Hasan 2015]; pancreatic beta cell (ME3 enzyme activity is low in beta-cells) [Hasan 2015]; heart [Lahey 2018]
Variants in Rattus norvegicus: siRNA knockdown of cytosolic ME1 by 89% of mRNA expression and enzyme activity significantly reduces glucose and decreases the flux of both pools of pyruvate through pyruvate carboxylase affecting the anaplerotic pathways, insulin secretion in response to membrane depolarization using potassium chloride is unaffected by siRNA knockdown of malic enzyme, overview [Pongratz 2007]; moe (enzyme inactivation by shRNA, ME1 activity is reduced by 62% and glucose-induced insulin secretion is decreased) [Guay 2007]; siRNA knockout of ME1 in INS-1 832/13 beta-cells, siRNA knockdown and isotopic labeling strategies, method optimization, overview [Pongratz 2009]; generation of several ME3 knockdown cell lines, knockdown of inhibits insulin release. In the Me3 double-knockdown cells, the level of Me1 mRNA is not significantly decreased in the Me3-628(P)/Me2-725(H) and Me3-1672(P)/Me2-725(H) cell lines. However, a 32%, 49%, and 47% decrease in ME1 activity is observed in the cell lines Me3-628(P), Me3-628(P)/Me2-725(H), and Me3-628(P)/Me2-2124(H), respectively. Me3 mRNA is decreased in the Me3 single-knockdown cell line Me3-628(P), and it is lowered further in the Me3 and Me1 double-knockdown Me3628(P)/Me1-753(H) but not Me3-1672(P)/Me1-753(H). The level of Me3 mRNA in Me3-628(P)/Me1-753(H) and Me3-1672(P)/Me1-753(H) is 10% and 59% of the CHS control, respectively [Hasan 2015]
pH optimum in Rattus norvegicus: 7.4 (assay at) [Guay 2007, Pongratz 2009]; 7.5 (assay at) [Hasan 2015]
Temperature optimum in Rattus norvegicus: 22 °C (assay at room temperature) [Pongratz 2009]
Cloning in Rattus norvegicus: isozymes expression analysis, overview [Pongratz 2007]; ME1 and ME3, quantitative real time PCR expression analysis [Pongratz 2009]
Natural substrates and products in Trypanosoma brucei: (S)-malate + NADP+ <=> pyruvate + CO2 + NADPH [Leroux 2011]; (S)-malate + NADP+ <=> pyruvate + NADPH + H+ + CO2 [Leroux 2011]
Substrates and products in Trypanosoma brucei: (S)-malate + NADP+ <=> pyruvate + NADPH + H+ + CO2 (oxaloacetate represents the intermediate resulting from dehydrogenation of malate during the first step of the catalytic cycle of MEs) [Leroux 2011]
Cofactors in Trypanosoma brucei: NADP+ [Leroux 2011]; NADP+ (specific for) [Leroux 2011]; NADPH [Leroux 2011]; NADPH (specific for) [Leroux 2011]
Metals and ions in Trypanosoma brucei: Mg2+ (activates, kcat is 1280/s and Km 0.27 mM for ME1, and kcat is 208/s and Km 0.58 mM for ME2) [Leroux 2011]; Mg2+ (can partially substitute for Mn2+, activates) [Leroux 2011]; Mn2+ (activates, required) [Leroux 2011]; Mn2+ (highly activating, kcat is 905/s and Km 0.0024 mM for ME1, and kcat is 246/s and Km 0.0066 mM for ME2) [Leroux 2011]
Activators (+) in Trypanosoma brucei: L-aspartate (the cytosolic isozyme is 50% activated by L-aspartate) [Leroux 2011]
Inhibitors (-) in Trypanosoma brucei: oxaloacetate (competitive) [Leroux 2011]
KM in Trypanosoma brucei: 0.016 mM for NADP+ (isozyme ME2, pH 7.4, temperature not specified in the publication) [Leroux 2011]; 0.016 mM for NADP+ (pH and temperature not specified in the publication, recombinant isozyme ME2, in presence of 0.5 mM Mn2+) [Leroux 2011]; 0.048 mM for NADP+ (isozyme ME1, pH 7.4, temperature not specified in the publication) [Leroux 2011]; 0.048 mM for NADP+ (pH and temperature not specified in the publication, recombinant isozyme ME1, in presence of 0.5 mM Mn2+) [Leroux 2011]; 0.32 mM for (S)-malate (isozyme ME1, pH 7.4, temperature not specified in the publication) [Leroux 2011]; 0.32 mM for (S)-malate (pH and temperature not specified in the publication, recombinant isozyme ME1, in presence of 0.5 mM Mn2+) [Leroux 2011]; 0.49 mM for (S)-malate (isozyme ME2, pH 7.4, temperature not specified in the publication) [Leroux 2011]; 0.49 mM for (S)-malate (pH and temperature not specified in the publication, recombinant isozyme ME2, in presence of 0.5 mM Mn2+) [Leroux 2011]; 4.3 mM for pyruvate (isozyme ME1, with NADPH and CO2, pH 7.4, temperature not specified in the publication) [Leroux 2011]; 4.3 mM for pyruvate (pH and temperature not specified in the publication, recombinant isozyme ME1, in presence of 0.5 mM Mn2+) [Leroux 2011]; 5.3 mM for pyruvate (isozyme ME2, with NADPH and CO2, pH 7.4, temperature not specified in the publication) [Leroux 2011]; 5.3 mM for pyruvate (pH and temperature not specified in the publication, recombinant isozyme ME2, in presence of 0.5 mM Mn2+) [Leroux 2011]
kcat in Trypanosoma brucei: 34 s-1 for pyruvate (isozyme ME2, with NADPH and CO2, pH 7.4, temperature not specified in the publication) [Leroux 2011]; 34 s-1 for pyruvate (pH and temperature not specified in the publication, recombinant isozyme ME2, in presence of 0.5 mM Mn2+) [Leroux 2011]; 113 s-1 for pyruvate (isozyme ME1, with NADPH and CO2, pH 7.4, temperature not specified in the publication) [Leroux 2011]; 113 s-1 for pyruvate (pH and temperature not specified in the publication, recombinant isozyme ME1, in presence of 0.5 mM Mn2+) [Leroux 2011]; 242 s-1 for (S)-malate (isozyme ME2, pH 7.4, temperature not specified in the publication) [Leroux 2011]; 242 s-1 for (S)-malate (pH and temperature not specified in the publication, recombinant isozyme ME2, in presence of 0.5 mM Mn2+) [Leroux 2011]; 284 s-1 for NADP+ (isozyme ME2, pH 7.4, temperature not specified in the publication) [Leroux 2011]; 284 s-1 for NADP+ (pH and temperature not specified in the publication, recombinant isozyme ME2, in presence of 0.5 mM Mn2+) [Leroux 2011]; 1132 s-1 for (S)-malate (isozyme ME1, pH 7.4, temperature not specified in the publication) [Leroux 2011]; 1132 s-1 for (S)-malate (pH and temperature not specified in the publication, recombinant isozyme ME1, in presence of 0.5 mM Mn2+) [Leroux 2011]; 1206 s-1 for NADP+ (isozyme ME1, pH 7.4, temperature not specified in the publication) [Leroux 2011]; 1206 s-1 for NADP+ (pH and temperature not specified in the publication, recombinant isozyme ME1, in presence of 0.5 mM Mn2+) [Leroux 2011]
kcat/KM in Trypanosoma brucei: 6 mM-1 s-1 for pyruvate (isozyme ME2, with NADPH and CO2, pH 7.4, temperature not specified in the publication) [Leroux 2011]; 6 mM-1 s-1 for pyruvate (pH and temperature not specified in the publication, recombinant isozyme ME2, in presence of 0.5 mM Mn2+) [Leroux 2011]; 26 mM-1 s-1 for pyruvate (isozyme ME1, with NADPH and CO2, pH 7.4, temperature not specified in the publication) [Leroux 2011]; 26 mM-1 s-1 for pyruvate (pH and temperature not specified in the publication, recombinant isozyme ME1, in presence of 0.5 mM Mn2+) [Leroux 2011]; 494 mM-1 s-1 for (S)-malate (isozyme ME2, pH 7.4, temperature not specified in the publication) [Leroux 2011]; 494 mM-1 s-1 for (S)-malate (pH and temperature not specified in the publication, recombinant isozyme ME2, in presence of 0.5 mM Mn2+) [Leroux 2011]; 3536 mM-1 s-1 for (S)-malate (isozyme ME1, pH 7.4, temperature not specified in the publication) [Leroux 2011]; 3536 mM-1 s-1 for (S)-malate (pH and temperature not specified in the publication, recombinant isozyme ME1, in presence of 0.5 mM Mn2+) [Leroux 2011]; 17780 mM-1 s-1 for NADP+ (isozyme ME2, pH 7.4, temperature not specified in the publication) [Leroux 2011]; 17780 mM-1 s-1 for NADP+ (pH and temperature not specified in the publication, recombinant isozyme ME2, in presence of 0.5 mM Mn2+) [Leroux 2011]; 25170 mM-1 s-1 for NADP+ (isozyme ME1, pH 7.4, temperature not specified in the publication) [Leroux 2011]; 25170 mM-1 s-1 for NADP+ (pH and temperature not specified in the publication, recombinant isozyme ME1, in presence of 0.5 mM Mn2+) [Leroux 2011]
Function in Trypanosoma brucei: physiological function (in those environments where glucose is very low or absent, the pathogen depends on NADP-linked dehydrogenases such as the MEs for NADPH production, as in those conditions the pentose phosphate pathway cannot serve as a source of essential reducing power) [Leroux 2011]; physiological function (possibly, in those environments where glucose is very low or absent, the pathogen depends on NADP-linked dehydrogenases such as the MEs for NADPH production, as in those conditions the pentose phosphate pathway cannot serve as a source of essential reducing power) [Leroux 2011]
Localisation in Trypanosoma brucei: cytosol (cytosolic isozyme, appears to be clearly more abundant in the insect stage, although it can be immunodetected in the bloodstream form) [Leroux 2011]; cytosol (both cytosolic and mitochondrial isozymes are more abundant in the insect stage, although they can be immunodetected in the bloodstream forms) [Leroux 2011]; mitochondrion (mitochondrial isozyme, appears to be clearly more abundant in the insect stage, although it can be immunodetected in the bloodstream form) [Leroux 2011]; mitochondrion (both cytosolic and mitochondrial isozymes are more abundant in the insect stage, although they can be immunodetected in the bloodstream forms) [Leroux 2011]
Source tissue in Trypanosoma brucei: both isozymes appear to be clearly more abundant in the insect stage, although they can be immunodetected in the bloodstream forms [Leroux 2011]; both cytosolic and mitochondrial isozymes are more abundant in the insect stage, although they can be immunodetected in the bloodstream forms [Leroux 2011]; procyclic form [Leroux 2011]
Subunits in Trypanosoma brucei: tetramer [Leroux 2011]
pH optimum in Trypanosoma brucei: 7.4 (assay at) [Leroux 2011]
Crystal structure in Trypanosoma brucei: recombinant His-tagged cytosolic and mitochondrial isozymes from Escherichia coli by nickel affinity chromatography [Leroux 2011]
Cloning in Trypanosoma brucei: cytosolic and mitochondrial isozymes, expression in of His-tagged isozymes ME1 and ME2 Escherichia coli Rosetta (DE3)pLysS [Leroux 2011]; expression of His-tagged isozymes ME1 and ME2 in Escherichia coli strain BL21(DE3) [Leroux 2011]
Purification in Trypanosoma brucei: recombinant His-tagged isozymes ME1 and ME2 from Escherichia coli strain BL21(DE3) by nickel affinity chromatography [Leroux 2011]
Natural substrates and products in Oryza sativa: (S)-malate + NADP+ <=> pyruvate + CO2 + NADPH [Cheng 2007, Liu 2007]; (S)-malate + NADP+ -> pyruvate + CO2 + NADPH [Singh 2016, Saigo 2013, Wang 2014]
Substrates and products in Oryza sativa: (S)-malate + NADP+ -> ? [Cheng 2006]; (S)-malate + NADP+ -> pyruvate + CO2 + NADPH [Wang 2014]
Cofactors in Oryza sativa: NADP+ [Cheng 2006, Cheng 2007, Liu 2007, Singh 2016, Saigo 2013, Wang 2014]; NADPH [Cheng 2007, Liu 2007]
Metals and ions in Oryza sativa: Mg2+ (required) [Cheng 2007]
Activators (+) in Oryza sativa: the enzyme is induced by salt stress, NADP-ME activities in seedlings, leaves, and roots increase in response to NaCl [Cheng 2007]; expression of NADP-ME2 in roots is induced by stress from carbonates, NaHCO3 and Na2CO3, NaCl, and environmental pH changes in leaves and roots of seedlings, overview [Liu 2007]
Inhibitors (-) in Oryza sativa: Magnaporthe oryzae effector AVR-Pii [Singh 2016]; malate (the enzyme is inhibited by high malate concentration at pH 7.0) [Saigo 2013]
KM in Oryza sativa: 0.079 mM for NADP+ (recombinant NADP-ME2) [Cheng 2006]; 0.093 mM for NADP+ (recombinant NADP-ME2) [Cheng 2006]; 2.6 mM for (S)-malate (recombinant NADP-ME2) [Cheng 2006]; 3.1 mM for (S)-malate (recombinant NADP-ME2) [Cheng 2006]; 0.035 mM for NADP+ (at pH 8.0, temperature not specified in the publication) [Saigo 2013]; 0.81 mM for (S)-malate (at pH 8.0, temperature not specified in the publication) [Saigo 2013]
kcat in Oryza sativa: 88.3 s-1 for NADP+ (recombinant NADP-ME2) [Cheng 2006]; 91.7 s-1 for (S)-malate (recombinant NADP-ME2) [Cheng 2006]; 96.7 s-1 for (S)-malate (recombinant NADP-ME3) [Cheng 2006]; 98.3 s-1 for NADP+ (recombinant NADP-ME3) [Cheng 2006]; 181.6 s-1 for (S)-malate (at pH 8.0, temperature not specified in the publication) [Saigo 2013]
kcat/KM in Oryza sativa: 224.1 mM-1 s-1 for (S)-malate (at pH 8.0, temperature not specified in the publication) [Saigo 2013]; 5800 mM-1 s-1 for NADP+ (at pH 8.0, temperature not specified in the publication) [Saigo 2013]
Specific activity in Oryza sativa: 78.6 µmol/min/mg (recombinant NADP-ME3) [Cheng 2006]; 85.1 µmol/min/mg (recombinant NADP-ME2) [Cheng 2006]; 0.16 µmol/min/mg (root enzyme under salt stress after 24 h) [Cheng 2007]; 0.2 µmol/min/mg (leaf enzyme under salt stress after 24 h) [Cheng 2007]
Function in Oryza sativa: malfunction (deletion of the enzyme gene in a Magnaporthe oryzae-resistant rice cultivar disrupts innate immunity against the rice blast fungus) [Singh 2016]
Localisation in Oryza sativa: cytosol (cytoNADPME) [Cheng 2007]; plastid [Saigo 2013]
Source tissue in Oryza sativa: root [Cheng 2006, Cheng 2007, Liu 2007, Saigo 2013]; leaf [Cheng 2007, Liu 2007, Saigo 2013]; seedling [Cheng 2007, Liu 2007]; bundle sheath cell [Wang 2014]
Variants in Oryza sativa: transgenic Arabidopsis thaliana plants overexpressing rice cytosolic NADP-ME have a greater salt tolerance at the seedling stage than wild-type plants in MS medium-supplemented with different levels of NaCl, no obvious morphological or developmental differences between the transgenic and wild-type plants [Cheng 2007]; overexpression of rice isozyme NADP-ME2 in Arabidopsis thaliana enhances tolerance to salt and osmotic stresses in transgenic seedlings, overview [Liu 2007]
pH optimum in Oryza sativa: 7.3 (recombinant NADP-ME2) [Cheng 2006]; 7.7 (recombinant NADP-ME2) [Cheng 2006]; 7.5 (assay at, forward reaction) [Cheng 2007]
pH range in Oryza sativa: 7-7.8 (pH 7.0: about 65% of maximal activity, pH 7.8: about 70% of maximal activity, recombinant NADP-ME2) [Cheng 2006]; 7.3-8.3 (pH: about 65% of maximal activity, pH: about 65% of maximal activity, recombinant NADP-ME3) [Cheng 2006]
Cloning in Oryza sativa: expression of a glutathione S-transferase fusion proteins NADP-ME2 in Escherichia coli [Cheng 2006]; expression of a glutathione S-transferase fusion proteins NADP-ME3 in Escherichia coli [Cheng 2006]; expression in Arabidopsis thaliana under control of the 35S promoter [Cheng 2007]; isozyme NADP-ME2, DNA and amino acid sequence determination and analysis by screening of a root cDNA library, expressionin transgenic Arabidopsis thaliana plants using Agrobacterium tumefaciens strain EHA105-mediated transformation [Liu 2007]; expressed in Escherichia coli Rosetta cells [Singh 2016]; expressed in Escherichia coli BL21 cells [Saigo 2013]
Purification in Oryza sativa: recombinant fusion protein [Cheng 2006]; nickel affinity column chromatography [Singh 2016]; Ni-NTA column chromatography [Saigo 2013]
Natural substrates and products in Nicotiana tabacum: the enzyme plays a role in the mechanism of stomatal closure as well as in a potential mechanism for genetic altering plant water use [Laporte 2002]; (S)-malate + NADP+ <=> pyruvate + CO2 + NADPH [Mueller 2008]; (S)-malate + NADP+ -> pyruvate + CO2 + NADPH [Doubnerova Hyskova 2014]
Cofactors in Nicotiana tabacum: NADP+ [Mueller 2008, Doubnerova Hyskova 2014]; NADPH [Mueller 2008]
Activators (+) in Nicotiana tabacum: aspartate (2fold activation of isozyme NADP-ME1) [Mueller 2008]; CoA (slight activation of isozyme NADP-ME2) [Mueller 2008]; no activation of isozyme NADP-ME2 by aspartate [Mueller 2008]
Inhibitors (-) in Nicotiana tabacum: acetyl-CoA (40% inhibition of isozyme NADP-ME1 at 2 mM; inhibition of isozyme NADP-ME2) [Mueller 2008]; ATP (20% inhibition of isozyme NADP-ME1 at 2 mM; inhibition of isozyme NADP-ME2) [Mueller 2008]; CoA (30% inhibition of isozyme NADP-ME1 at 2 mM) [Mueller 2008]; D-glucose 6-phosphate (40% inhibition of isozyme NADP-ME1 at 2 mM; inhibition of isozyme NADP-ME2) [Mueller 2008]; fumarate (20% inhibition of isozyme NADP-ME1 at 2 mM; inhibition of isozyme NADP-ME2) [Mueller 2008]; malate (inhibition of isozyme NADP-ME1 at pH 7.0) [Mueller 2008]; no inhibition of isozyme NADP-ME2 by aspartate and malate [Mueller 2008]; oxaloacetic acid (60% inhibition of isozyme NADP-ME1 at 2 mM; inhibition of isozyme NADP-ME2) [Mueller 2008]; pyruvate (20% inhibition of isozyme NADP-ME1 at 2 mM; inhibition of isozyme NADP-ME2) [Mueller 2008]; succinate (inhibition of isozyme NADP-ME2) [Mueller 2008]
KM in Nicotiana tabacum: 0.00171 mM for NADP+ (pH 7.3, isozyme NADP-ME1) [Mueller 2008]; 0.00429 mM for NADP+ (pH 7.0, isozyme NADP-ME2) [Mueller 2008]; 0.13 mM for (S)-malate (pH 7.3, isozyme NADP-ME1) [Mueller 2008]; 0.69 mM for pyruvate (pH 7.0, isozyme NADP-ME1) [Mueller 2008]; 1.46 mM for (S)-malate (pH 7.0, isozyme NADP-ME2) [Mueller 2008]; 2.6 mM for pyruvate (pH 7.0, isozyme NADP-ME2) [Mueller 2008]
kcat in Nicotiana tabacum: 21.6 s-1 for pyruvate (pH 7.0, isozyme NADP-ME2) [Mueller 2008]; 154.3 s-1 for (S)-malate (pH 7.3, isozyme NADP-ME1) [Mueller 2008]; 158.4 s-1 for pyruvate (pH 7.0, isozyme NADP-ME1) [Mueller 2008]; 177 s-1 for (S)-malate (pH 7.0, isozyme NADP-ME2) [Mueller 2008]
Specific activity in Nicotiana tabacum: wild-type and transgenic mutant [Laporte 2002]; 0.048 µmol/min/mg (enzyme extracts from flowers) [Mueller 2008]; 0.069 µmol/min/mg (enzyme extracts from stems) [Mueller 2008]; 0.072 µmol/min/mg (enzyme extracts from leaves) [Mueller 2008]; 0.571 µmol/min/mg (enzyme extract from roots) [Mueller 2008]
Expression in Nicotiana tabacum: down-regulated (cytosolic enzyme specific activity, amount of protein and transcription of mRNA in tobacco leaves of drought stressed plants are decreased after 11 days of stress) [Doubnerova Hyskova 2014]; up-regulated (mitochondrial enzyme specific activity, amount of protein and transcription of mRNA in tobacco leaves of drought stressed plants are 3.9fold increased after 11 days of stress) [Doubnerova Hyskova 2014]
Localisation in Nicotiana tabacum: chloroplast [Mueller 2008]; cytosol [Mueller 2008, Doubnerova Hyskova 2014]; mitochondrion [Doubnerova Hyskova 2014]
Source tissue in Nicotiana tabacum: leaf [Laporte 2002, Mueller 2008, Doubnerova Hyskova 2014]; flower [Mueller 2008]; root [Mueller 2008]; stem [Mueller 2008]
Variants in Nicotiana tabacum: construction of transgenic tobacco plants by expression of the maize enzyme, recombinant expression leads to plants with altered malate metabolism in guard cells and stomatal function which are more drought tolerant than the wild-type tobacco, overview [Laporte 2002]
Subunits in Nicotiana tabacum: tetramer (4 * 63000, plastidic isozyme, SDS-PAGE) [Mueller 2008]; tetramer (4 * 65000, cytosolic isozyme, SDS-PAGE) [Mueller 2008]
Molecular weight in Nicotiana tabacum: 63000 Da (4 * 63000, plastidic isozyme, SDS-PAGE) [Mueller 2008]; 65000 Da (4 * 65000, cytosolic isozyme, SDS-PAGE) [Mueller 2008]; 260000 Da (native PAGE) [Mueller 2008]
pH optimum in Nicotiana tabacum: 7 (isozyme NADP-ME1, reverse reaction) [Mueller 2008]; 7 (isozyme NADP-ME2, forward and reverse reaction) [Mueller 2008]; 7.3 (isozyme NADP-ME1, forward reaction) [Mueller 2008]
Cloning in Nicotiana tabacum: isozyme NADP-ME2, expression in Escherichia coli [Mueller 2008]; nadp-me1, expression in Escherichia coli [Mueller 2008]
Natural substrates and products in Mortierella alpina: (S)-malate + NADP+ <=> pyruvate + CO2 + NADPH (the enzyme is rate-limiting step for fatty acid biosynthesis in oleaginous fungi in which the extent of lipid accumulation is below the maximum possible, overview) [Zhang 2007]; (S)-malate + NADP+ <=> pyruvate + CO2 + NADPH (the only enzyme that can provide NADPH for fatty acid biosynthesis in oleaginous microorganisms, isozyme E, which arises from isoform D, is associated with lipid accumulation, overview) [Zhang 2008]; (S)-malate + NADP+ -> pyruvate + CO2 + NADPH [Yang 2014, Hao 2014, Liang 2015]; (S)-malate + NADP+ <=> pyruvate + CO2 + NADPH [Hao 2014, Liang 2015]
Substrates and products in Mortierella alpina: (S)-malate + NADP+ <=> pyruvate + CO2 + NADPH [Zhang 2007, Zhang 2008]
Cofactors in Mortierella alpina: NADP+ [Zhang 2007, Zhang 2008, Yang 2014, Hao 2014, Liang 2015]; NADPH [Zhang 2007, Zhang 2008, Hao 2014, Liang 2015]
Metals and ions in Mortierella alpina: Mn2+ (about 115% activity at 5 mM) [Yang 2014]; Mg2+ (activates) [Hao 2014]; a divalent metal ion is required as cofactor for the reaction [Liang 2015]
Inhibitors (-) in Mortierella alpina: Ca2+ (complete inhibition at 5 mM) [Yang 2014]; Co2+ (about 90% activity at 0.5 mM) [Yang 2014]; Cu2+ (complete inhibition at 5 mM) [Yang 2014]; glyoxylate (competitive inhibition, about 60% activity at 2 mM) [Yang 2014]; Mg2+ (about 80% activity at 0.5 mM) [Yang 2014]; not inhibited by ATP, ADP, AMP, propionyl-COA, acetyl-CoA, CoA, succinate, L-glutamate, L-aspartate, isocitrate, citrate, pyruvate, D-fructose 6-phosphate, D-glucose 6-phosphate, and 2-oxoglutarate [Yang 2014]; Ni2+ (about 50% activity at 0.5 mM) [Yang 2014]; oxaloacetate (competitive inhibition, about 25% activity at 2 mM) [Yang 2014]; Zn2+ (about 10% activity at 5 mM) [Yang 2014]; glyoxylate (competitive inhibition) [Liang 2015]; oxaloacetate (feedback inhibition) [Liang 2015]
Ki in Mortierella alpina: 0.08 mM for oxaloacetate (at pH 7.5 and 33°C) [Yang 2014]; 0.6 mM for glyoxylate (at pH 7.5 and 33°C) [Yang 2014]
KM in Mortierella alpina: 0.38 mM for NADP+ (at pH 7.5 and 33°C) [Yang 2014]; 2.19 mM for (S)-malate (at pH 7.5 and 33°C) [Yang 2014]
Function in Mortierella alpina: metabolism (the enzyme plays a role during fatty acid synthesis) [Hao 2014]; physiological function (NADP+-malic enzyme may not be the sole rate-limiting enzyme, but does play a role, during fatty acid synthesis in oleaginous fungi) [Hao 2014]; evolution (the enzyme belongs to the malic superfamily and the NAD_bind_amino_acid_DH superfamily which is a member of the Rossmann fold superfamily) [Liang 2015]; metabolism (the enzyme is involved in the transhydrogenase cycle, overview. In view of NADPH as the requisite reducing power in lipid production, the stability of malic enzyme is therefore crucial and malic enzyme activity is significant in the regulation of lipid accumulation) [Liang 2015]; physiological function (malic enzyme (ME) is a key enzyme regulating the lipid accumulation process in oleaginous microorganisms. It catalyzes the oxidative decarboxylation of L-malate to pyruvate and CO2 with concomitant reduction of NADP+ to NADPH, supplying the reducing power for fatty acid biosynthesis. The extent of lipid accumulation in some fungi is identified to be controlled by ME acting as the sole source of NADPH. Unique role of malic enzyme to provide NADPH for fatty acid synthesis as well as fatty acid desaturation) [Liang 2015]
Localisation in Mortierella alpina: cytosol [Hao 2014, Liang 2015]
Source tissue in Mortierella alpina: cell culture (only two isozymes present in the fermenter-grown or bottle-grown cultures) [Zhang 2008]; mycelium [Hao 2014]
Subunits in Mortierella alpina: x * 64000, SDS-PAGE [Yang 2014]
Molecular weight in Mortierella alpina: 64000 Da (x * 64000, SDS-PAGE) [Yang 2014]
pH optimum in Mortierella alpina: 7.5 (assay at) [Zhang 2007, Zhang 2008, Hao 2014]; 7.5 [Yang 2014]
Temperature optimum in Mortierella alpina: 25 °C (assay at) [Zhang 2008]; 33 °C (the enzyme is completely inactivated above 45°C) [Yang 2014]; 30 °C (assay at) [Hao 2014]
Storage in Mortierella alpina: during the storage of the whole cells at -20°C, isozyme E is gradually converted to isozyme G [Zhang 2008]
Cloning in Mortierella alpina: gene malE, DNA and amino acid sequence determination and analysis, genomic library construction, screening, and functional enzyme expression in Escherichia coli [Zhang 2007]; expressed in Escherichia coli BL21(DE3) cells [Yang 2014]; gene malE1, recombinant overexpression of the gene encoding ME isoform E from Mortierella alpina via Agrobacterium tumefaciens-mediated transformation in Mortierella alpina uracil auxotrophic strain increasing the fatty acid content by 30% compared to that for wild-type control, quantitative reverse transcription PCR enzyme expression analysis. The expression of the malE1 gene in three randomly selected malE1-overexpressing strains [Hao 2014]; sequence comparisons, recombinant expression in Mortierella alpine [Liang 2015]
Purification in Mortierella alpina: separation of isozymes in native PAGE [Zhang 2008]; Ni-NTA column chromatography [Yang 2014]

Enzyme: EC 1.1.1.40: malate dehydrogenase (oxaloacetate-decarboxylating) (NADP+).
Protein in Rattus norvegicus: studied in [Nolte 1972, Wada 1975, Pongratz 2007, Guay 2007, Pongratz 2009, Lahey 2018]; Me3 (F1M5N4) [Hasan 2015]
Names used in Rattus norvegicus: NADP-malic enzyme [Pongratz 2007]; NADP-ME1 [Pongratz 2007]; NADP-ME3 [Pongratz 2007]; cytosolic malic enzyme [Guay 2007, Pongratz 2009]; malic enzyme [Guay 2007]; ME1 [Guay 2007, Pongratz 2009, Lahey 2018]; cytosolic NADP+-dependent isoform [Pongratz 2009]; malic enzyme 1 [Pongratz 2009, Lahey 2018]; malic enzyme 3 [Pongratz 2009]; ME3 [Pongratz 2009, Hasan 2015]; NADP+-dependent malic enzyme 3 [Pongratz 2009]; mitochondrial NADP malic enzyme [Hasan 2015]; NADPH-dependent malic enzyme 1 [Lahey 2018]; NADPH-dependent ME1 [Lahey 2018]
Protein in Trypanosoma brucei: grown in male Wistar rats [Leroux 2011]
Names used in Trypanosoma brucei: malic enzyme [Leroux 2011]
Protein in Oryza sativa: Q6T5D1, NADP-ME2 (Q9FRT2) [Cheng 2006]; Q6SZS7 (var. indica, cv. Nipponbare) [Cheng 2007]; NADP-ME2 (Q9FRT2) (isozyme NADP-ME2; cv. Nipponbare, isozyme NADP-ME2) [Liu 2007]; studied in [Singh 2016, Saigo 2013, Wang 2014]
Names used in Oryza sativa: NADP dependent malic enzyme [Cheng 2006]; NADP-malic enzyme [Cheng 2006, Cheng 2007, Liu 2007, Wang 2014]; NADP-ME2 [Cheng 2006, Singh 2016]; NADP-ME3 [Cheng 2006]; cytoNADPME [Cheng 2007]; NADP-ME [Cheng 2007, Liu 2007, Saigo 2013]; ADP-malic enzyme2 [Singh 2016]; L-malate:NADP oxidoreductase [Saigo 2013]; NADP-malate enzyme [Wang 2014]
Protein in Nicotiana tabacum: studied in [Laporte 2002]; Q006P9, Q006Q0 (Q006P9: gene nadp-me2; gene nadp-me2; Q006Q0: gene nadp-me1; gene nadp-me1) [Mueller 2008]; cultivar W38 [Doubnerova Hyskova 2014]
Names used in Nicotiana tabacum: NADP-malic enzyme [Laporte 2002, Mueller 2008, Doubnerova Hyskova 2014]; L-malate:NADP oxidoreductase (oxaloacetate decarboxylating) [Mueller 2008]; NADP-ME [Mueller 2008, Doubnerova Hyskova 2014]; NADP-dependent malic enzyme [Doubnerova Hyskova 2014]
Protein in Mortierella alpina: mce2 (A6XP71) (a commercially useful oil-producing fungus, strain CBS 696.70, gene malE) [Zhang 2007]; an oleaginous fungus, strain CBS 696.70, at least seven isozymes A-G [Zhang 2008]; studied in [Yang 2014]; mce2 (A6XP71) [Hao 2014, Liang 2015]
Names used in Mortierella alpina: malic enzyme [Zhang 2007, Zhang 2008, Hao 2014, Liang 2015]; malE1 [Yang 2014, Hao 2014]; NADP+-dependent malic enzyme [Yang 2014]; ME1 [Hao 2014]; NADP+-ME [Liang 2015]; NADP-ME [Liang 2015]

References:
[Nolte 1972] Nolte, J.; Brdiczka, D.; Pette, D. Intracellular distribution of phosphoenolpyruvate carboxylase and (NADP) malate dehydrogenase in different muscle types (1972), Biochim. Biophys. Acta, 284, 497-507.
[Wada 1975] Wada, F.; Numata, M.; Eguchi, Y.; Sakamoto, Y. Crystallization and properties of rat liver malate dehydrogenase (decarboxylating) (NADP) (1975), Biochim. Biophys. Acta, 410, 237-242.
[Laporte 2002] Laporte, M.M.; Shen, B.; Tarczynski, M.C. Engineering for drought avoidance: expression of maize NADP-malic enzyme in tobacco results in altered stomatal function (2002), J. Exp. Bot., 53, 699-705.
[Cheng 2006] Cheng, Y.; Takano, T.; Zhang, X.; Yu, S.; Liu, D.; Liu, S. Expression, purification, and characterization of two NADP-malic enzymes of rice (Oryza sativa L.) in Escherichia coli (2006), Protein Expr. Purif., 45, 200-205.
[Cheng 2007] Cheng, Y.; Long, M. A cytosolic NADP-malic enzyme gene from rice (Oryza sativa L.) confers salt tolerance in transgenic Arabidopsis (2007), Biotechnol. Lett., 29, 1129-1134.
[Pongratz 2007] Pongratz, R.L.; Kibbey, R.G.; Shulman, G.I.; Cline, G.W. Cytosolic and mitochondrial malic enzyme isoforms differentially control insulin secretion (2007), J. Biol. Chem., 282, 200-207.
[Guay 2007] Guay, C.; Madiraju, S.R.; Aumais, A.; Joly, E.; Prentki, M. A role for ATP-citrate lyase, malic enzyme, and pyruvate/citrate cycling in glucose-induced insulin secretion (2007), J. Biol. Chem., 282, 35657-35665.
[Zhang 2007] Zhang, Y.; Adams, I.P.; Ratledge, C. Malic enzyme: the controlling activity for lipid production? Overexpression of malic enzyme in Mucor circinelloides leads to a 2.5-fold increase in lipid accumulation (2007), Microbiology, 153, 2013-2025.
[Zhang 2008] Zhang, Y.; Ratledge, C. Multiple isoforms of malic enzyme in the oleaginous fungus, Mortierella alpina (2008), Mycol. Res., 112, 725-730.
[Mueller 2008] Mueller, G.L.; Drincovich, M.F.; Andreo, C.S.; Lara, M.V. Nicotiana tabacum NADP-malic enzyme: cloning, characterization and analysis of biological role (2008), Plant Cell Physiol., 49, 469-480.
[Liu 2007] Liu, S.; Cheng, Y.; Zhang, X.; Guan, Q.; Nishiuchi, S.; Hase, K.; Takano, T. Expression of an NADP-malic enzyme gene in rice (Oryza sativa L.) is induced by environmental stresses; over-expression of the gene in Arabidopsis confers salt and osmotic stress tolerance (2007), Plant Mol. Biol., 64, 49-58.
[Leroux 2011] Leroux, A.; Maugeri, D.; Opperdoes, F.; Cazzulo, J.; Nowicki, C. Comparative studies on the biochemical properties of the malic enzymes from Trypanosoma cruzi and Trypanosoma brucei (2011), FEMS Microbiol. Lett., 314, 25-33.
[Pongratz 2009] Pongratz, R.L.; Kibbey, R.G.; Cline, G.W. Investigating the roles of mitochondrial and cytosolic malic enzyme in insulin secretion (2009), Methods Enzymol., 457, 425-450.
[Doubnerova Hyskova 2014] Doubnerova Hyskova, V.; Miedzi?ska, L.; Dobra, J.; Vankova, R.; Ry?lava, H. Phosphoenolpyruvate carboxylase, NADP-malic enzyme, and pyruvate, phosphate dikinase are involved in the acclimation of Nicotiana tabacum L. to drought stress (2014), J. Plant Physiol., 171, 19-25.
[Yang 2014] Yang, J.; Hu, X.; Zhang, H.; Chen, H.; Kargbo, M.R.; Zhao, J.; Song, Y.; Chen, Y.Q.; Zhang, H.; Chen, W. Expression, purification, and characterization of NADP+-dependent malic enzyme from the oleaginous fungus Mortierella alpina (2014), Appl. Biochem. Biotechnol., 173, 1849-1857.
[Hao 2014] Hao, G.; Chen, H.; Wang, L.; Gu, Z.; Song, Y.; Zhang, H.; Chen, W.; Chen, Y.Q. Role of malic enzyme during fatty acid synthesis in the oleaginous fungus Mortierella alpina (2014), Appl. Environ. Microbiol., 80, 2672-2678.
[Singh 2016] Singh, R.; Dangol, S.; Chen, Y.; Choi, J.; Cho, Y.S.; Lee, J.E.; Choi, M.O.; Jwa, N.S. Magnaporthe oryzae effector AVR-Pii helps to establish compatibility by inhibition of the rice NADP-malic enzyme resulting in disruption of oxidative burst and host innate immunity (2016), Mol. Cells, 39, 426-438.
[Saigo 2013] Saigo, M.; Alvarez, C.; Andreo, C.; Drincovich, M. Plastidial NADP-malic enzymes from grasses: Unraveling the way to the C4 specific isoforms (2013), Plant Physiol. Biochem., 63, 39-48.
[Wang 2014] Wang, Y.; Long, S.P.; Zhu, X.G. Elements required for an efficient NADP-malic enzyme type C4 photosynthesis (2014), Plant Physiol., 164, 2231-2246.
[Liang 2015] Liang, Y.; Jiang, J. Characterization of malic enzyme and the regulation of its activity and metabolic engineering on lipid production (2015), RSC Adv., 5, 45558-45570.
[Hasan 2015] Hasan, N.M.; Longacre, M.J.; Stoker, S.W.; Kendrick, M.A.; MacDonald, M.J. Mitochondrial malic enzyme 3 is important for insulin secretion in pancreatic beta-cells (2015), Mol. Endocrinol., 29, 396-410.
[Lahey 2018] Lahey, R.; Carley, A.N.; Wang, X.; Glass, C.E.; Accola, K.D.; Silvestry, S.; ODonnell, J.M.; Lewandowski, E.D. Enhanced redox state and efficiency of glucose oxidation with miR based suppression of maladaptive NADPH-dependent malic enzyme 1 expression in hypertrophied hearts (2018), Circ. Res., 122, 836-845 .